A biosynthetic gene cluster
Organism: Streptomyces achromogenes subsp. streptozoticus (NCBI taxon 285532)
Biosynthetic class: PKS; NRPS, Type I
Locus: MW367897.1, positions 1-24026. Evidence linking the locus to the compound: Heterologous expression
Annotation: completeness unknown, quality questionable.

Genes, in cluster order
QSI97698.1 (281 aa, + strand): RNA polymerase sigma-F factor
QSI97699.1 (221 aa, - strand): heterokaryon incompatibility protein S
etmA (QSI97700.1; 288 aa, + strand): p-aminobenzoate N-oxygenase AurF. predicted role: biosynthetic, additional; domains AurF
etmB (QSI97701.1; 282 aa, + strand): amino acid-[acyl-carrier-protein] ligase
etmC (QSI97702.1; 138 aa, + strand): 4'-phosphopantetheinyl transferase
etmD (QSI97703.1; 79 aa, + strand): acyl carrier protein. predicted role: biosynthetic, additional; domain order PP-binding
etmE (QSI97704.1; 275 aa, + strand): SAM-dependent methyltransferase
etmF (QSI97705.1; 316 aa, + strand): 3-oxoacyl-[acyl-carrier-protein] synthase. predicted role: biosynthetic, additional
etmG (QSI97706.1; 466 aa, + strand): aspartic acid-holo carrier protein ligase. predicted role: biosynthetic, additional; domains ATP-grasp, ATP-grasp_3
etmH (QSI97707.1; 426 aa, + strand): L-glutamyl-carrier protein decarboxylase. predicted role: biosynthetic, additional; domains Orn_Arg_deC_N, Orn_DAP_Arg_deC
etmI (QSI97708.1; 86 aa, + strand): peptidyl carrier protein. predicted role: biosynthetic, additional; domain order PP-binding
etmJ (QSI97709.1; 277 aa, + strand): EtmJ
etmK (QSI97710.1; 202 aa, + strand): short-chain acyl-CoA dehydrogenase
etmL (QSI97711.1; 387 aa, + strand): butyryl-CoA dehydrogenase. predicted role: biosynthetic, additional; domains Acyl-CoA_dh_M, Acyl-CoA_dh_1
etmM (QSI97712.1; 135 aa, + strand): 4'-phosphopantetheinyl transferase. domain order ACPS
etmN (QSI97713.1; 403 aa, + strand): S-adenosylmethionine synthetase
etmO (QSI97714.1; 327 aa, + strand): adenosine kinase. predicted role: biosynthetic, additional
etmP (QSI97715.1; 363 aa, - strand): bacterial conjugation repressor FinO
etmQ (QSI97716.1; 252 aa, - strand): type II thioesterase. predicted role: biosynthetic, additional; domain order Thioesterase
etmR (QSI97717.1; 156 aa, - strand): TetR-family transcriptional regulator
etmS (QSI97718.1; 414 aa, + strand): MFS-type transporter. predicted role: transport
etmT (QSI97719.1; 623 aa, + strand): asparagine synthetase. predicted role: biosynthetic, additional; domains GATase_7, Asn_synthase
QSI97720.1 (378 aa, - strand): calcium-independent phospholipase A2
QSI97721.1 (407 aa, - strand): periplasmic Leu/Ile/Val-binding protein. predicted role: transport

References: PMID 33782561

This cluster makes enteromycin (MIBiG BGC0002499).

Compounds
enteromycin: SMILES CO/[N+]([O-])=C/C(=O)N/C=C/C(=O)O; database ids npatlas:NPA018410